16-triacontenal (cpd25301) in ModelSEED biochemistry

formula C30H58O, charge 0, mass 434.0; SMILES CCCCCCCCCCCCC/C=C/CCCCCCCCCCCCCCC=O; InChIKey KDSXSDHBGOTNAR-CCEZHUSRSA-N

MetaCyc CPD-8467

Formed in:
- NADP + 1-Triacontanol <=> NADPH + 3 H+ + 16-triacontenal (rxn36147, EC 1.1.1.71)
- NAD + 1-Triacontanol <=> NADH + 3 H+ + 16-triacontenal (rxn36148, EC 1.1.1.71)
Consumed in:
- H2O + NADP + 16-triacontenal => NADPH + melissate (rxn36537, EC 1.2.1.5)
- H2O + NAD + 16-triacontenal => NADH + melissate (rxn36538, EC 1.2.1.5)